RHEA:10616: leucoanthocyanidin reductase

Enzyme classification: EC 1.17.1.3, leucoanthocyanidin reductase
Equation: (2R,3S)-catechin + NADP(+) + H2O = (2R,3S,4S)-leucocyanidin + NADPH + H(+)
Participants:
- (2R,3S)-catechin [(+)-catechin]: CHEBI:15600; formula C15H14O6, charge 0; SMILES Oc1cc(O)c2c(c1)O[C@H](c1ccc(O)c(O)c1)[C@@H](O)C2
- NADP(+) [NADP(3−)]: CHEBI:58349; formula C21H25N7O17P3, charge -3; SMILES NC(=O)c1ccc[n+]([C@@H]2O[C@H](COP(=O)([O-])OP(=O)([O-])OC[C@H]3O[C@@H](n4cnc5c(N)ncnc54)[C@H](OP(=O)([O-])[O-])[C@@H]3O)[C@@H](O)[C@H]2O)c1
- H2O [water]: CHEBI:15377; formula H2O, charge 0; SMILES O
- (2R,3S,4S)-leucocyanidin: CHEBI:11412; formula C15H14O7, charge 0; SMILES Oc1cc(O)c2c(c1)O[C@H](c1ccc(O)c(O)c1)[C@@H](O)[C@H]2O
- NADPH [NADPH(4−)]: CHEBI:57783; formula C21H26N7O17P3, charge -4; SMILES NC(=O)C1=CN([C@@H]2O[C@H](COP(=O)([O-])OP(=O)([O-])OC[C@H]3O[C@@H](n4cnc5c(N)ncnc54)[C@H](OP(=O)([O-])[O-])[C@@H]3O)[C@@H](O)[C@H]2O)C=CC1
- H(+) [hydron]: CHEBI:15378; formula H, charge 1; SMILES [H+]
Reaction SMILES (left to right): OC1=C(O)C=C([C@H]2OC3=C(C[C@@H]2O)/C(O)=C\C(O)=C/3)C=C1.NC(=O)C1=CC=C[N+]([C@@H]2O[C@H](COP(=O)([O-])OP(=O)([O-])OC[C@H]3O[C@@H](N4C=NC5=C4N=CN=C5N)[C@H](OP(=O)([O-])[O-])[C@@H]3O)[C@@H](O)[C@H]2O)=C1.[H]O[H]>>OC1=CC=C([C@H]2OC3=C\C(O)=C/C(O)=C\3[C@H](O)[C@@H]2O)C=C1O.NC(=O)C1=CN([C@@H]2O[C@H](COP(=O)([O-])OP(=O)([O-])OC[C@H]3O[C@@H](N4C=NC5=C4N=CN=C5N)[C@H](OP(=O)([O-])[O-])[C@@H]3O)[C@@H](O)[C@H]2O)C=CC1.[H+]
Status: approved, chemically balanced.
Gene Ontology function: GO:0033788 leucoanthocyanidin reductase activity
Cross-references: MetaCyc RXN-1484; KEGG R06532

Enzymes curated in Swiss-Prot (1 proteins, 1 organisms):
- Desmodium uncinatum (Silverleaf Spanish clover) (Hedysarum uncinatum): LAR, Leucoanthocyanidin reductase (Q84V83)

Literature: PMID:20138891, PMID:8470799, PMID:12788945
